Class: enzyme

Ligands:
o-F-amidine (inhibitor, irreversible inhibition, selective; pIC50 5.7; human; PMID 21882827)
Cl-amidine (inhibitor, inhibition; human; PMID 25742366)
JBI-589 (inhibitor, inhibition; pIC50 6.9; human; PMID 36823444)
JBI-589 (inhibitor, inhibition; pIC50 6.0-7.0; human)
compound 14b [PMID: 25742366] (inhibitor, irreversible inhibition; human; PMID 25742366)
compound 3 [PMID: 24440480] (inhibitor, irreversible inhibition; PMID 24440480)
streptonigrin (inhibitor, inhibition; pIC50 5.6; PMID 20740228)

Target: peptidyl arginine deiminase 4
Family: Peptidyl arginine deiminases (PADI)
Genes: human PADI4; mouse Padi4; rat Padi4